Type: protein
Organism: Homo sapiens

Targets:
- [this protein] up-regulates the activity of EZR by binding. PMID 21148287
- [this protein] up-regulates the activity of RDX by binding. PMID 21148287
- [this protein] is a component of CORVET tethering complex (complex). PMID 23351085
- [this protein] is a component of HOPS tethering complex (complex). PMID 23351085

Regulator: VPS11
Identifier: Q9H270
Protein name: Vacuolar protein sorting-associated protein 11 homolog